AMP biosynthesis via salvage pathway in Mycobacterium leprae (strain Br4923)

Class: Purine metabolism

Sub-pathway: AMP from ADP
Step 1 of 1: Adenylate kinase, gene adk (MLBr01832), UniProt B8ZS96, EC 2.7.4.3
  AMP + ATP = 2 ADP [RHEA:12973]
  Location: Cytoplasm
  Function: Catalyzes the reversible transfer of the terminal phosphate group between ATP and AMP. Plays an important role in cellular energy homeostasis and in adenine nucleotide metabolism.
  Evidence for the pathway: by sequence model
